Ortholog: MFS transporter, OCT family, solute carrier family 22 (organic anion transporter), member 23
KEGG ortholog K08215
Symbol: SLC22A23

## Functional classification
KEGG Orthology (KO) > Brite Hierarchies > Protein families: signaling and cellular processes > Transporters
Transporters > Solute carrier family (SLC) > SLC22: Organic cation/anion/zwitterion transporter
Transporters > Major facilitator superfamily (MFS) > Organic acid transporters > Organic cation transporter (OCT) family

## Genes in model organisms
Homo sapiens (human): SLC22A23
Mus musculus (house mouse): Slc22a23
Rattus norvegicus (rat): Slc22a23
Danio rerio (zebrafish): slc22a23b, slc22a23a

## Cross-references
TC: 2.A.1.19.28
